Transcription initiation factor complex (TAF1, TAF5, TAF11, TAF12, TBP)
Homo sapiens, CORUM

Human transcription initiation factor TFIID contains the TATA-binding protein (TBP) and several TBP-associated factors (TAFs). The authors suggest that hTAFII100 may help stabilize interactions of the histone-like TAFs perhaps within an octamer structure.

Functions: DNA-templated transcription initiation
Cell line: HeLa cells
Purification: coimmunoprecipitation; far western blotting
Reference: PMID 9045704

Subunits (5):
- TAF1 (TATA-box binding protein associated factor 1): Transcription initiation factor TFIID subunit 1
- TAF11 (TATA-box binding protein associated factor 11): Transcription initiation factor TFIID subunit 11
- TAF12 (TATA-box binding protein associated factor 12): Transcription initiation factor TFIID subunit 12
- TAF5 (TATA-box binding protein associated factor 5): Transcription initiation factor TFIID subunit 5
- TBP (TATA-box binding protein): TATA-box-binding protein
